Salmonella PipB2 to microtubule plus-end directed transport
KEGG network element N01299, Homo sapiens
Type: Pathogen

Definition
PipB2 -> (KIF5+KLC) -- (TUBA+TUBB)

Steps
(1) PipB2 (pipB2) activates (KIF5+KLC) ((KIF5A, KIF5B, KIF5C)+(KLC1, KLC2, KLC3, KLC4)).
(2) (KIF5+KLC) binds (TUBA+TUBB) ((TUBA1A, TUBA1B, TUBA1C, TUBA3C, TUBA3D, TUBA3E, TUBA4A, TUBA8)+(TUBB, TUBB1, TUBB2A, TUBB2B, TUBB3, TUBB4A, TUBB4B, TUBB6, TUBB8)).

Perturbants
* K15352 (PipB2)  pipB2; secreted effector protein PipB2

Genes
* KIF5A; kinesin family member 5A (GeneID 3798)
* KIF5B; kinesin family member 5B (GeneID 3799)
* KIF5C; kinesin family member 5C (GeneID 3800)
* KLC1; kinesin light chain 1 (GeneID 3831)
* KLC2; kinesin light chain 2 (GeneID 64837)
* KLC3; kinesin light chain 3 (GeneID 147700)
* KLC4; kinesin light chain 4 (GeneID 89953)
* TUBA1A; tubulin alpha 1a (GeneID 7846)
* TUBA1B; tubulin alpha 1b (GeneID 10376)
* TUBA1C; tubulin alpha 1c (GeneID 84790)
* TUBA3C; tubulin alpha 3c (GeneID 7278)
* TUBA3D; tubulin alpha 3d (GeneID 113457)
* TUBA3E; tubulin alpha 3e (GeneID 112714)
* TUBA4A; tubulin alpha 4a (GeneID 7277)
* TUBA8; tubulin alpha 8 (GeneID 51807)
* TUBB; tubulin beta class I (GeneID 203068)
* TUBB1; tubulin beta 1 class VI (GeneID 81027)
* TUBB2A; tubulin beta 2A class IIa (GeneID 7280)
* TUBB2B; tubulin beta 2B class IIb (GeneID 347733)
* TUBB3; tubulin beta 3 class III (GeneID 10381)
* TUBB4A; tubulin beta 4A class IVa (GeneID 10382)
* TUBB4B; tubulin beta 4B class IVb (GeneID 10383)
* TUBB6; tubulin beta 6 class V (GeneID 84617)
* TUBB8; tubulin beta 8 class VIII (GeneID 347688)

Network maps
* Membrane trafficking (bacteria) (nt06125)

Pathways
* Salmonella infection (hsa05132)

Diseases
* Salmonellosis (H00113)

References
* Dumont A et al. SKIP, the host target of the Salmonella virulence factor SifA, promotes kinesin-1-dependent vacuolar membrane exchanges. Traffic 11:899-911 (2010) doi:10.1111/j.1600-0854.2010.01069.x
* Alberdi L et al. Regulation of kinesin-1 activity by the Salmonella enterica effectors PipB2 and SifA. J Cell Sci 133:jcs239863 (2020) doi:10.1242/jcs.239863
